One subsystem of iIS312_Amastigote, a genome-scale metabolic model of Trypanosoma cruzi Dm28c: 8 reactions and 20 genes.

reaction | equation | compartment | EC | gene rule | PMID
NADH dehydrogenase  mitochondrial | H+ + NADH + Ubiquinone 6 C39H58O4 → NAD+ + Ubiquinol 6 C39H60O4 | mitochondria | 1.6.99.3 | TCDM_02932 | -
NADH dehydrogenase  cytosolicmitochondrial | H+ [cytosol] + NADH [cytosol] + Ubiquinone 6 C39H58O4 [mitochondria] → NAD+ [cytosol] + Ubiquinol 6 C39H60O4 [mitochondria] | several | 1.6.99.3 | TCDM_02932 | -
Alternativeoxidase | O2 + 2 Ubiquinol 6 C39H60O4 → 2 H2O + 2 Ubiquinone 6 C39H58O4 | mitochondria | - | TCDM_02901 | -
ATP synthase  mitochondrial | ADP C10H12N5O10P2 [mitochondria] + 3 H+ [cytosol] + Phosphate [mitochondria] → ATP C10H12N5O13P3 [mitochondria] + H2O [mitochondria] + 2 H+ [mitochondria] | several | 3.6.3.14 | (TCDM_02498 or TCDM_04173 or TCDM_08665) and TCDM_03646 and TCDM_04251 and (TCDM_06394 or TCDM_06395 or TCDM_08090) and TCDM_07023 and TCDM_11273 and TCDM_14522 | - Closed in the default model.
Succinate dehydrogenase  ubiquinone 6   mitochondrial | FADH2 + Ubiquinone 6 C39H58O4 ⇌ FAD + Ubiquinol 6 C39H60O4 | mitochondria | 1.3.5.1 | TCDM_06962 | -
NADHdehydrogenase,mitochondrial | 5 H+ [mitochondria] + NADH [mitochondria] + Ubiquinone 6 C39H58O4 [mitochondria] → 4 H+ [cytosol] + NAD+ [mitochondria] + Ubiquinol 6 C39H60O4 [mitochondria] | several | - | TCDM_07055 | - Closed in the default model.
Ubiquinol-6cytochromecreductase | 2 Ferricytochrome c C42H52FeN8O6S2 [mitochondria] + 1.5 H+ [mitochondria] + Ubiquinol 6 C39H60O4 [mitochondria] → 2 Ferrocytochrome c C42H53FeN8O6S2 [mitochondria] + 3.5 H+ [cytosol] + Ubiquinone 6 C39H58O4 [mitochondria] | several | - | TCDM_03402 and TCDM_07981 | - Closed in the default model.
Cytochromecoxidase,mitochondrial | 4 Ferrocytochrome c C42H53FeN8O6S2 [mitochondria] + 10 H+ [mitochondria] + O2 [mitochondria] → 4 Ferricytochrome c C42H52FeN8O6S2 [mitochondria] + 2 H2O [mitochondria] + 6 H+ [cytosol] | several | - | (TCDM_00967 or TCDM_05651) and TCDM_05015 | -

Subsystem: Oxidative Phosphorylation